Organism: Homo sapiens

Steps in order:

Step 1. DOCK3 binds FYN associated with NTRK2
DOCK3 binds to FYN activated downstream of BDNF-triggered NTRK2 (TRKB) signaling (Namekata et al. 2010).
Equation: BDNF:p-5Y-NTRK2 homodimer:MyrG,p-Y420-FYN-1 [plasma membrane] + DOCK3 [cytosol] → BDNF:p-5Y-NTRK2 homodimer:MyrG,p-Y420-FYN-1:DOCK3 [plasma membrane]
Where:
  BDNF:p-5Y-NTRK2 homodimer:MyrG,p-Y420-FYN-1 = complex of MyrG-p-Y420-FYN-1, BDNF:p-5Y-NTRK2 homodimer
  MyrG-p-Y420-FYN-1: with N-myristoylglycine at 2, O4'-phospho-L-tyrosine at 420
  BDNF:p-5Y-NTRK2 homodimer = complex of p-5Y-NTRK2, BDNF:p-5Y-TRKB
  p-5Y-NTRK2: with O4'-phospho-L-tyrosine at 516, O4'-phospho-L-tyrosine at 702, O4'-phospho-L-tyrosine at 706, O4'-phospho-L-tyrosine at 707, O4'-phospho-L-tyrosine at 817
  BDNF:p-5Y-TRKB = complex of p-5Y-NTRK2, BDNF homodimer
  BDNF homodimer = complex of 2 BDNF
  BDNF:p-5Y-NTRK2 homodimer:MyrG,p-Y420-FYN-1:DOCK3 = complex of BDNF:p-5Y-NTRK2 homodimer:MyrG,p-Y420-FYN-1, DOCK3
References, PMID: 20368433
Follows, from another pathway: NTRK2-bound FYN autophosphorylates
Leads to: step 2

Step 2. DOCK3 activates RAC1
DOCK3 activates RAC1 and contributes to recruitment of the RAC1 effector WASF1 (WAVE1). DOCK3-mediated activation of RAC1 is involved in BDNF-induced axonal sprouting (Namekata et al. 2010).
WASF1 has recently been implicated in endocytosis of the BDNF:NTRK2 (BDNF:TRKB) complex (Xu et al. 2016).
Equation: RAC1:GDP [plasma membrane] + GTP [cytosol] → RAC1:GTP [plasma membrane] + GDP [cytosol]
Enzyme or catalyst: BDNF:p-5Y-NTRK2 homodimer:MyrG,p-Y420-FYN-1:DOCK3 [plasma membrane], guanyl-nucleotide exchange factor activity (active unit: DOCK3)
Where:
  RAC1:GDP = complex of GDP, RAC1
  RAC1:GTP = complex of GTP, RAC1
References, PMID: 27605705, 20368433

Genes (5): BDNF, DOCK3, FYN, NTRK2, RAC1

These steps make up the pathway: NTRK2 activates RAC1
Reactome R-HSA-9032759

Parent pathway: Activated NTRK2 signals through FYN

DOCK3-mediated activation of RAC1 downstream of BDNF-induced signaling by NTRK2 (TRKB) plays a role in axonal growth and regeneration. DOCK3 can be recruited to the plasma membrane to activate RAC1 by binding to NTRK-associated FYN (Namekata et al. 2010). Alternatively, DOCK3 can, upon poorly elucidated RHOG activation by the BDNF:NTRK2 complex, bind to the RHOG:GTP complex and activate RAC1 in an ELMO1-dependent manner (Namekata et al. 2012).
References, PMID: 22734669, 20368433